EC 4.1.1.31: phosphoenolpyruvate carboxylase (BRENDA) (part 6 of 6)
Reaction: phosphate + oxaloacetate = phosphoenolpyruvate + HCO3-

Ettema, T.J.; Makarova, K.S.; Jellema, G.L.; Gierman, H.J.; Koonin, E.V.; Huynen, M.A.; de Vos, W.M.; van der Oost, J. Identification and functional verification of archaeal-type phosphoenolpyruvate carboxylase, a missing link in archaeal central carbohydrate metabolism (2004), J. Bacteriol., 186, 7754-7762.
Organisms: Saccharolobus solfataricus, Saccharolobus solfataricus P2
Protein: ppcA (Q97WG4) [Saccharolobus solfataricus, Saccharolobus solfataricus P2]
Substrates and products: phosphoenolpyruvate + CO2 -> phosphate + oxaloacetate [Saccharolobus solfataricus, Saccharolobus solfataricus P2]
Metals and ions: Mg2+ (the enzyme activity is completely dependent on the presence of Mg2+. The enzyme activity could not be reconstituted by the addition of Mn2+ instead of Mg2+) [Saccharolobus solfataricus]
Inhibitors (-): L-aspartate (allosteric inhibitor) [Saccharolobus solfataricus]; L-malate (allosteric inhibitor) [Saccharolobus solfataricus]
KM: 0.09 mM for phosphoenolpyruvate (pH 8.0, 80°C) [Saccharolobus solfataricus]
Specific activity: 2.1 µmol/min/mg (pH 8.0, 80°C) [Saccharolobus solfataricus]
Subunits: x * 58772, calculated from sequence [Saccharolobus solfataricus]
Molecular weight: 58772 Da (x * 58772, calculated from sequence) [Saccharolobus solfataricus]
pH optimum: 8 [Saccharolobus solfataricus]
Temperature optimum: 85 °C [Saccharolobus solfataricus]
Cloning: expression in Escherichia coli as a fusion with the Escherichia coli maltose-binding protein [Saccharolobus solfataricus]
Names used: atPEPC [Saccharolobus solfataricus]; SSO2256 (locus name) [Saccharolobus solfataricus]

Chen, Z.; Bommareddy, R.R.; Frank, D.; Rappert, S.; Zeng, A.P. Deregulation of feedback inhibition of phosphoenolpyruvate carboxylase for improved lysine production in Corynebacterium glutamicum (2014), Appl. Environ. Microbiol., 80, 1388-1393.
Organisms: Corynebacterium glutamicum, Corynebacterium glutamicum LC298
Natural substrates and products: phosphoenolpyruvate + HCO3- -> phosphate + oxaloacetate [Corynebacterium glutamicum, Corynebacterium glutamicum LC298]
Cofactors: acetyl-CoA [Corynebacterium glutamicum]
Inhibitors (-): aspartate (the enzyme loses about 95% activity when the aspartate concentration is more than 2 mM) [Corynebacterium glutamicum]
KM: 0.6-6 mM for phosphoenolpyruvate (mutant enzyme R873G, at pH 8.5 and 25°C) [Corynebacterium glutamicum]; 0.62 mM for phosphoenolpyruvate (wild type enzyme, at pH 8.5 and 25°C) [Corynebacterium glutamicum]; 0.68 mM for phosphoenolpyruvate (mutant enzyme S869G, at pH 8.5 and 25°C) [Corynebacterium glutamicum]; 0.69 mM for phosphoenolpyruvate (mutant enzyme N917G, at pH 8.5 and 25°C) [Corynebacterium glutamicum]; 0.78 mM for phosphoenolpyruvate (mutant enzyme K813G, at pH 8.5 and 25°C) [Corynebacterium glutamicum]; 2.6 mM for HCO3- (mutant enzyme N917G, at pH 8.5 and 25°C) [Corynebacterium glutamicum]; 2.8 mM for HCO3- (mutant enzyme R873G, at pH 8.5 and 25°C) [Corynebacterium glutamicum]; 2.8 mM for HCO3- (wild type enzyme, at pH 8.5 and 25°C) [Corynebacterium glutamicum]; 2.9 mM for HCO3- (mutant enzyme S869G, at pH 8.5 and 25°C) [Corynebacterium glutamicum]; 3.1 mM for HCO3- (mutant enzyme K813G, at pH 8.5 and 25°C) [Corynebacterium glutamicum]; 3.3 mM for HCO3- (mutant enzyme R620G, at pH 8.5 and 25°C) [Corynebacterium glutamicum]; 3.31 mM for phosphoenolpyruvate (mutant enzyme K653G, at pH 8.5 and 25°C) [Corynebacterium glutamicum]; 3.5 mM for HCO3- (mutant enzyme K653G, at pH 8.5 and 25°C) [Corynebacterium glutamicum]; 4.88 mM for phosphoenolpyruvate (mutant enzyme R620G, at pH 8.5 and 25°C) [Corynebacterium glutamicum]
Variants: K653G (the mutation dramatically reduces the enzyme activity) [Corynebacterium glutamicum]; K813G (the mutation does not significantly alter the enzyme activity) [Corynebacterium glutamicum]; N917G (the mutation does not significantly alter the enzyme activity and results in about 37% improved L-lysine production) [Corynebacterium glutamicum]; R620G (the mutation dramatically reduces the enzyme activity) [Corynebacterium glutamicum]; R873G (the mutation does not significantly alter the enzyme activity) [Corynebacterium glutamicum]; S869G (the mutation does not significantly alter the enzyme activity) [Corynebacterium glutamicum]
Cloning: expressed in Escherichia coli BL21(DE3)-RIL cells [Corynebacterium glutamicum]
Purification: Ni2+-nitrilotriacetic acid column chromatography [Corynebacterium glutamicum]
Names used: PEPC [Corynebacterium glutamicum]

Hill, A.T.; Ying, S.; Plaxton, W.C. Phosphorylation of bacterial-type phosphoenolpyruvate carboxylase by a Ca2+-dependent protein kinase suggests a link between Ca2+ signalling and anaplerotic pathway control in developing castor oil seeds (2014), Biochem. J., 458, 109-118.
Organisms: Ricinus communis
Protein: cultivar Baker 296
Natural substrates and products: ADP + phosphoenolpyruvate + CO2 -> ATP + oxaloacetate
Cofactors: ADP
Source tissue: seed
Post-translational modification: phosphoprotein (phosphorylated at Ser451)
Names used: bacterial-type phosphoenolpyruvate carboxylase; BTPC; PEPC

Park, S.; Hong, S.; Pack, S.P.; Lee, J. High activity and stability of codon-optimized phosphoenolpyruvate carboxylase from Photobacterium profundum SS9 at low temperatures and its application for in vitro production of oxaloacetate (2014), Bioprocess Biosyst. Eng., 37, 331-335.
Organisms: Photobacterium profundum, Photobacterium profundum SS9
Natural substrates and products: phosphate + oxaloacetate -> phosphoenolpyruvate + HCO3- [Photobacterium profundum, Photobacterium profundum SS9]
Cofactors: acetyl-CoA [Photobacterium profundum]
Subunits: x * 99000, SDS-PAGE [Photobacterium profundum]
Molecular weight: 99000 Da (x * 99000, SDS-PAGE) [Photobacterium profundum]
pH stability: 8.5-10 (the enzyme shows high stability in the range of pH 8.5-10.0, while displaying no activity below pH 4.0 and at pH 11.5-13.0) [Photobacterium profundum]
Thermal stability: 5-40 °C (enzyme activity remains steady in the range of 5-30°C and rapidly declines in the range of 30-40°C) [Photobacterium profundum]
Cloning: expressed in Escherichia coli SGJS117 [Photobacterium profundum]
Purification: agarose resin column chromatography [Photobacterium profundum]
Names used: PEPC [Photobacterium profundum]

Kebeish, R.; Niessen, M.; Oksaksin, M.; Blume, C.; Peterhaensel, C. Constitutive and dark-induced expression of Solanum tuberosum phosphoenolpyruvate carboxylase enhances stomatal opening and photosynthetic performance of Arabidopsis thaliana (2012), Biotechnol. Bioeng., 109, 536-544.
Organisms: Solanum tuberosum
Natural substrates and products: phosphate + oxaloacetate -> phosphoenolpyruvate + HCO3-
Cofactors: acetyl-CoA
Function: physiological function (enzyme overexpression increases the number of opened stomata in dark adapted leaves)
Cloning: expressed in Arabidopsis thaliana
Names used: PEPC

Tian, Q.L.; Shi, D.J.; Jia, X.H.; Mi, H.L.; Huang, X.W.; He, P.M. Recombinant expression and functional analysis of a Chlamydomonas reinhardtii bacterial-type phosphoenolpyruvate carboxylase gene fragment (2014), Biotechnol. Lett., 36, 821-827.
Organisms: Chlamydomonas reinhardtii, Chlamydomonas reinhardtii FACHB-479
Natural substrates and products: phosphate + oxaloacetate -> phosphoenolpyruvate + HCO3- [Chlamydomonas reinhardtii, Chlamydomonas reinhardtii FACHB-479]
Cofactors: acetyl-CoA [Chlamydomonas reinhardtii]
Cloning: expressed in Escherichia coli BL21 (DE3) pLysS cells [Chlamydomonas reinhardtii]
Names used: PEPC2 [Chlamydomonas reinhardtii]

Chang, K.S.; Jeon, H.; Seo, S.; Lee, Y.; Jin, E. Improvement of the phosphoenolpyruvate carboxylase activity of Phaeodactylum tricornutum PEPCase 1 through protein engineering (2014), Enzyme Microb. Technol., 60, 64-71.
Organisms: Phaeodactylum tricornutum
Natural substrates and products: phosphoenolpyruvate + HCO3- -> phosphate + oxaloacetate
Cofactors: acetyl-CoA
KM: 0.169 mM for HCO3- (at pH 8.0 and 25°C); 0.79 mM for phosphoenolpyruvate (at pH 8.0 and 25°C)
kcat/KM: 52.7 mM-1 s-1 for phosphoenolpyruvate (at pH 8.0 and 25°C)
Specific activity: 41.7 µmol/min/mg (at pH 8.0 and 25°C)
Localisation: cytosol; mitochondrion
Subunits: x * 117000, recombinant enzyme, SDS-PAGE
Molecular weight: 117000 Da (x * 117000, recombinant enzyme, SDS-PAGE)
pH optimum: 8-8.5
Thermal stability: 20-45 °C (the enzyme remains stable)
Cloning: expressed in Escherichia coli BL21-CodonPlus (DE3)-RIPL cells
Names used: PEPCase1

Dalziel, K.J.; OLeary, B.; Brikis, C.; Rao, S.K.; She, Y.M.; Cyr, T.; Plaxton, W.C. The bacterial-type phosphoenolpyruvate carboxylase isozyme from developing castor oil seeds is subject to in vivo regulatory phosphorylation at serine-451 (2012), FEBS Lett., 586, 1049-1054.
Organisms: Ricinus communis
Protein: cultivar Baker 296
Natural substrates and products: phosphoenolpyruvate + HCO3- -> phosphate + oxaloacetate
Cofactors: acetyl-CoA
KM: 0.74 mM for phosphoenolpyruvate (wild type enzyme, at pH 7.3 and 25°C); 0.76 mM for phosphoenolpyruvate (wild type enzyme, at pH 8.0 and 25°C); 1 mM for phosphoenolpyruvate (mutant enzyme S425A/S451D, at pH 7.3 and 25°C); 1.6 mM for phosphoenolpyruvate (mutant enzyme S425A/S451D, at pH 8.0 and 25°C); 2 mM for phosphoenolpyruvate (mutant enzyme S425A, at pH 7.3 and 25°C); 2.1 mM for phosphoenolpyruvate (mutant enzyme S451D, at pH 7.3 and 25°C); 2.4 mM for phosphoenolpyruvate (mutant enzyme S451D, at pH 8.0 and 25°C); 2.7 mM for phosphoenolpyruvate (mutant enzyme S425A, at pH 8.0 and 25°C)
Source tissue: seed
Post-translational modification: phosphoprotein (the enzyme is in vivo phosphorylated at Ser451)
Variants: S425A (the mutant shows strongly increased Km values compared to the wild type enzyme); S425A/S451D (the mutant shows strongly increased Km values compared to the wild type enzyme); S451D (the mutant shows strongly increased Km values compared to the wild type enzyme)
Subunits: heterooctamer
Molecular weight: 900000 Da (gel filtration)
pH optimum: 8
Cloning: expressed in Escherichia coli BL21(DE3) cells
Purification: Ni2+ affinity resin column chromatography, Superdex 200 gel filtration, and Superose-6 gel filtration
Names used: PEPC

Paulus, J.K.; Foerster, K.; Groth, G. Direct and selective small-molecule inhibition of photosynthetic PEP carboxylase: New approach to combat C4 weeds in arable crops (2014), FEBS Lett., 588, 2101-2106.
Organisms: Flaveria pringlei, Flaveria trinervia
Protein: PPCA1 (Q01647) [Flaveria pringlei]; PPCA (P30694) [Flaveria trinervia]
Natural substrates and products: phosphate + oxaloacetate -> phosphoenolpyruvate + HCO3- [Flaveria pringlei, Flaveria trinervia]
Cofactors: acetyl-CoA [Flaveria pringlei, Flaveria trinervia]
Inhibitors (-): (+)-catechin [Flaveria pringlei, Flaveria trinervia]; 2-(4-methoxyphenyl)-3-phenyl-quinoxaline [Flaveria trinervia]; AG 1433 (i.e. 2-(3,4-dihydroxyphenyl)-6,7-dimethylquinoxaline) [Flaveria pringlei, Flaveria trinervia]; epigallocatechin gallate [Flaveria pringlei, Flaveria trinervia]; not inhibited by 2-(4-methoxyphenyl)-3-phenyl-quinoxaline [Flaveria pringlei]
IC50: 0.039 mM for AG 1433 (at pH 8.0 and 25°C) [Flaveria trinervia]; 0.065 mM for 2-(4-methoxyphenyl)-3-phenyl-quinoxaline (at pH 8.0 and 25°C) [Flaveria trinervia]; 0.103 mM for (+)-catechin (at pH 8.0 and 25°C) [Flaveria trinervia]; 0.307 mM for (+)-catechin (at pH 8.0 and 25°C) [Flaveria pringlei]
Cloning: expressed in Escherichia coli strains BL21(DE) and BL21-Gold(DE) [Flaveria pringlei, Flaveria trinervia]
Purification: His-Trap FF or HP column chromatography [Flaveria pringlei, Flaveria trinervia]
Names used: PEP carboxylase [Flaveria pringlei, Flaveria trinervia]; PEPC [Flaveria pringlei, Flaveria trinervia]

Doubnerova Hyskova, V.; Miedzi?ska, L.; Dobra, J.; Vankova, R.; Ry?lava, H. Phosphoenolpyruvate carboxylase, NADP-malic enzyme, and pyruvate, phosphate dikinase are involved in the acclimation of Nicotiana tabacum L. to drought stress (2014), J. Plant Physiol., 171, 19-25.
Organisms: Nicotiana tabacum
Protein: cultivar W38
Natural substrates and products: phosphoenolpyruvate + HCO3- -> phosphate + oxaloacetate
Cofactors: acetyl-CoA
Expression: up-regulated (enzyme specific activity in tobacco leaves of drought stressed plants is significantly (2.3fold) increased after 11 days of stress)
Names used: PEPC

Paulus, J.K.; Niehus, C.; Groth, G. Evolution of C4 phosphoenolpyruvate carboxylase: enhanced feedback inhibitor tolerance is determined by a single residue (2013), Mol. Plant, 6, 1996-1999.
Organisms: Flaveria pringlei, Flaveria trinervia
Protein: PPCA1 (Q01647) [Flaveria pringlei]
Natural substrates and products: phosphoenolpyruvate + HCO3- -> phosphate + oxaloacetate [Flaveria trinervia, Flaveria pringlei]
Inhibitors (-): malate [Flaveria pringlei, Flaveria trinervia]
IC50: 0.0000026 mM for malate (wild type enzyme, pH and temperature not specified in the publication) [Flaveria pringlei]; 4.3 mM for malate (mutant enzyme R884Q, pH and temperature not specified in the publication) [Flaveria pringlei]; 6.6 mM for malate (mutant enzyme R884S, pH and temperature not specified in the publication) [Flaveria pringlei]; 8.7 mM for malate (wild type enzyme, pH and temperature not specified in the publication) [Flaveria trinervia]; 15.7 mM for malate (mutant enzyme R884E, pH and temperature not specified in the publication) [Flaveria pringlei]
Variants: R884E (the mutant is clearly less sensitive towards malate compared to the wild type enzyme) [Flaveria pringlei]; R884Q (the mutant is clearly less sensitive towards malate compared to the wild type enzyme) [Flaveria pringlei]; R884S (the mutant is clearly less sensitive towards malate compared to the wild type enzyme) [Flaveria pringlei]
Names used: PEPC [Flaveria trinervia, Flaveria pringlei]

Schlieper, D.; F๖rster, K.; Paulus, J.K.; Groth, G. Resolving the activation site of positive regulators in plant phosphoenolpyruvate carboxylase (2013), Mol. Plant, 7, 437-440.
Organisms: Flaveria trinervia
Natural substrates and products: phosphoenolpyruvate + HCO3- -> phosphate + oxaloacetate
Activators (+): ethylene glycol; L-glucose 6-phosphate
Function: physiological function (the enzyme is a key player in C4 photosynthesis)
Names used: PEPC

Park, J.; Khuu, N.; Howard, A.S.; Mullen, R.T.; Plaxton, W.C. Bacterial- and plant-type phosphoenolpyruvate carboxylase isozymes from developing castor oil seeds interact in vivo and associate with the surface of mitochondria (2012), Plant J., 71, 251-262.
Organisms: Ricinus communis
Protein: cultivar Baker 296
Natural substrates and products: phosphate + oxaloacetate -> phosphoenolpyruvate + HCO3-
Cofactors: acetyl-CoA
Localisation: cytosol (the plant-type phosphoenolpyruvate carboxylase-containing class-1 phosphoenolpyruvate carboxylase is entirely cytosolic); mitochondrion (plant-type and bacterial-type phosphoenolpyruvate carboxylase (PEPC) interact in vivo as a class-2 PEPC complex that associates with the surface of mitochondria)
Source tissue: seed
Subunits: homotetramer
Molecular weight: 107000 Da (gel filtration)
Cloning: expressed in Nicotiana tabacum BY-2 cells
Names used: PEPC; plant-type phosphoenolpyruvate carboxylase; PTPC

Shane, M.W.; Fedosejevs, E.T.; Plaxton, W.C. Reciprocal control of anaplerotic phosphoenolpyruvate carboxylase by in vivo monoubiquitination and phosphorylation in developing proteoid roots of phosphate-deficient harsh hakea (2013), Plant Physiol., 161, 1634-1644.
Organisms: Hakea prostrata
Protein: harsh hakea
Natural substrates and products: phosphate + oxaloacetate -> phosphoenolpyruvate + HCO3-
Cofactors: acetyl-CoA
Activators (+): L-glucose 6-phosphate (5.1fold stimulation of activity at 5 mM)
Inhibitors (-): malate
Source tissue: root
Post-translational modification: phosphoprotein
Subunits: heterotetramer (1 * 110000 + 1 * 10700 + 1 * 93000 + 1 * ?, SDS-PAGE)
Molecular weight: 10700 Da (1 * 110000 + 1 * 10700 + 1 * 93000 + 1 * ?, SDS-PAGE); 93000 Da (1 * 110000 + 1 * 10700 + 1 * 93000 + 1 * ?, SDS-PAGE); 110000 Da (1 * 110000 + 1 * 10700 + 1 * 93000 + 1 * ?, SDS-PAGE); 430000 Da (gel filtration)
Names used: PEPC

Storm, J.; Sethia, S.; Blackburn, G.J.; Chokkathukalam, A.; Watson, D.G.; Breitling, R.; Coombs, G.H.; Mueller, S. Phosphoenolpyruvate carboxylase identified as a key enzyme in erythrocytic Plasmodium falciparum carbon metabolism (2014), PLoS Pathog., 10, e1003876.
Organisms: Plasmodium falciparum
Natural substrates and products: phosphoenolpyruvate + HCO3- -> phosphate + oxaloacetate
Cofactors: acetyl-CoA
Inhibitors (-): 3,3-dichloro-2-(dihydroxyphosphinoylmethyl) propenoate (micromolar inhibitor)
Function: malfunction (an enzyme-deficient mutant shows severe growth defect in vitro); metabolism (the enzyme has a key role in carbon metabolism by fixing CO2); physiological function (the phosphoenolpyruvate carboxylase gene is important for intra-erythrocytic survival of Plasmodium falciparum)
Names used: PEPC

Guo, F.; Zhang, Y.; Su, L.; Ahmed, A.A.; Ni, Y.; Zhao, R. Breed-dependent transcriptional regulation of phosphoenolpyruvate carboxylase, cytosolic form, expression in the liver of broiler chickens (2013), Poult. Sci., 92, 2737-2744.
Organisms: Gallus gallus
Function: metabolism (the enzyme catalyzes catalyzes the rate-limiting step of gluconeogenesis)
Expression: up-regulated (a fast-growing breed (White Recessive Rock Chicken) has significantly higher hepatic mRNA expression levels of the cytosolic form of the enzyme as compared to a slow-growing breed (Chinese Yellow Feathered Chicken))
Source tissue: liver
Names used: PEPCK

Schäfer, T.; Schönheit, P. Gluconeogenesis from pyruvate in the hyperthermophilic archaeon Pyrococcus furiosus involvement of reactions of the Embden-Meyerhof pathway (1993), Arch. Microbiol., 159, 354-363 .
Organisms: Pyrococcus furiosus
Protein: ppcA (Q8TZL5)
Substrates and products: phosphoenolpyruvate + HCO3- -> phosphate + oxaloacetate
KM: 2 mM for phosphoenolpyruvate (50°C, pH not specified in the publication)
Specific activity: 0.0018 µmol/min/mg (50°C, pH not specified in the publication)
Temperature optimum: 50 °C (assay at)
Names used: PEP-carboxylase

Seo, S.; Jeon, H.; Chang, K.; Jin, E. Enhanced biomass production by Phaeodactylum tricornutum overexpressing phosphoenolpyruvate carboxylase (2018), Algal Res., 31, 489-496 .
Organisms: Phaeodactylum tricornutum, Phaeodactylum tricornutum CCAP 1055/1
Protein: PEPCase_1 (B7G1G6) [Phaeodactylum tricornutum, Phaeodactylum tricornutum CCAP 1055/1]
Function: physiological function (2.3 and 11.2fold overexpression at RNA level and increases the amounts of the PEPCase protein by 1.3 and 2.3fold, respectively. Addition of bicarbonate to the overexpressing lines increases biomass of the transformants by about 12% compared to wild type, and their maximum specific growth rate in exponential phase is about 10% greater than that of wild type. The transformants also exhibit higher photosynthetic productivity) [Phaeodactylum tricornutum]
Localisation: mitochondrion [Phaeodactylum tricornutum]
Names used: PEPC1 [Phaeodactylum tricornutum]

Park, S.; Lee, W.; Kim, H.; Pack, S.P.; Lee, J. Characterization of phosphoenolpyruvate carboxylase from Oceanimonas smirnovii in Escherichia coli (2015), Appl. Biochem. Biotechnol., 177, 217-225 .
Organisms: Oceanimonas smirnovii
Substrates and products: phosphoenolpyruvate + HCO3- -> phosphate + oxaloacetate
Metals and ions: Ca2+ (32% of the activity with Mg2+); Cu2+ (73% of the activity with Mg2+); Mg2+ (best activator); 2.8% activity in absence of divalent cation
KM: 0.139 mM for HCO3- (23°C, pH not specified in the publication); 1.22 mM for phosphoenolpyruvate (23°C, pH not specified in the publication)
Specific activity: 21.8 µmol/min/mg (23°C, pH not specified in the publication)
Subunits: x * 98000, SDS-PAGE
pH optimum: 10
pH range: 5 (no residual activity)
Temperature range: 50 °C (2% residual activity)
Cloning: codon-optimized expression in Escherichia coli

Del Prete, S.; De Luca, V.; Capasso, C.; Supuran, C.T.; Carginale, V. Recombinant thermoactive phosphoenolpyruvate carboxylase (PEPC) from Thermosynechococcus elongatus and its coupling with mesophilic/thermophilic bacterial carbonic anhydrases (CAs) for the conversion of CO2 to oxaloacetate (2016), Bioorg. Med. Chem., 24, 220-225 .
Organisms: Thermosynechococcus vestitus
Substrates and products: phosphoenolpyruvate + HCO3- -> phosphate + oxaloacetate
KM: 0.55 mM for phosphoenolpyruvate (pH 8.3, 23°C)
Thermal stability: 40 °C (15 min, no loss of activity); 50 °C (15 min, 84% residual activity); 60 °C (15 min, 71% residual activity)
Application: synthesis (multienzyme system composed of recombinant phosphoenolpyruvate, in combination with mesophilic/thermophilic bacterial carbonic anhydrases, for converting CO2 into oxaloacetate. The catalytic procedure is in two steps: the conversion of CO2 into bicarbonate by carbonic anhydrase, followed by the carboxylation of phosphoenolpyruvate with bicarbonate, catalyzed by PEPC, with formation of oxaloacetate. When coupled with the extremely thermostable carbonic anhydrase from Sulphurhydrogenibium azorense, the production of oxaloacetate is achieved even at temperatures up to 60°C)

Dick, M.; Erlenkamp, G.; Nguyen, G.T.T.; Foerster, K.; Groth, G.; Gohlke, H. Pyrazolidine-3,5-dione-based inhibitors of phosphoenolpyruvate carboxylase as a new class of potential C (2017), FEBS Lett., 591, 3369-3377 .
Organisms: Flaveria pringlei, Flaveria trinervia
Protein: PPCA1 (Q01647) (C3 plant) [Flaveria pringlei]; PPCA (P30694) (C4 plant) [Flaveria trinervia]
Inhibitors (-): (3-bromophenyl)-4-(3-hydroxybenzylidene)-pyrazolidine-3,5-dione (compound has a selectivity factor of 16.6 for C4 plant PepC over C3 plant PepC) [Flaveria pringlei]; (3-bromophenyl)-4-(3-hydroxybenzylidene)-pyrazolidine-3,5-dione (compound has a selectivity factor of 16.6 over C3 PepC) [Flaveria trinervia]
IC50: 0.00196 mM for (3-bromophenyl)-4-(3-hydroxybenzylidene)-pyrazolidine-3,5-dione (pH 7.5, 25°C) [Flaveria trinervia]; 0.0326 mM for (3-bromophenyl)-4-(3-hydroxybenzylidene)-pyrazolidine-3,5-dione (pH 7.5, 25°C) [Flaveria pringlei]
Crystal structure: docking of compound (3-bromophenyl)-4-(3-hydroxybenzylidene)-pyrazolidine-3,5-dione into the binding sites of C3 and C4 PepC [Flaveria pringlei, Flaveria trinervia]
Cloning: expression in Escherichia coli [Flaveria pringlei, Flaveria trinervia]
Names used: PpcA1 [Flaveria pringlei]

Li, W.C.; Wang, J.; Sun, Y.L.; Ji, S.D.; Guo, S.W. Morphology and photosynthetic enzyme activity of maize phosphoenolpyruvate carboxylase transgenic rice (2015), Genet. Mol. Res., 14, 15572-15576 .
Organisms: Zea mays
Function: physiological function (Oryza sativa plants expressing Zea mays phosphoenolpyruvate carboxylase are taller and have a stronger stalk, wider leaves, and more exuberant root system, with increased photosynthetic enzyme activity and improved yield components)

Nagano-Shoji, M.; Hamamoto, Y.; Mizuno, Y.; Yamada, A.; Kikuchi, M.; Shirouzu, M.; Umehara, T.; Yoshida, M.; Nishiyama, M.; Kosono, S. Characterization of lysine acetylation of a phosphoenolpyruvate carboxylase involved in glutamate overproduction in Corynebacterium glutamicum (2017), Mol. Microbiol., 104, 677-689 .
Organisms: Corynebacterium glutamicum, Corynebacterium glutamicum DSM 20300
Protein: ppc (P12880) [Corynebacterium glutamicum, Corynebacterium glutamicum DSM 20300]
Substrates and products: phosphoenolpyruvate + HCO3- -> phosphate + oxaloacetate [Corynebacterium glutamicum, Corynebacterium glutamicum DSM 20300]
KM: 1.7 mM for phosphoenolpyruvate (wild-type, pH 8.5, 25°C) [Corynebacterium glutamicum]; 8.8 mM for phosphoenolpyruvate (mutant K653R, pH 8.5, 25°C) [Corynebacterium glutamicum]; 22.2 mM for phosphoenolpyruvate (mutant K653Q, pH 8.5, 25°C) [Corynebacterium glutamicum]
kcat: 0.005 s-1 for phosphoenolpyruvate (mutant K653Q, pH 8.5, 25°C) [Corynebacterium glutamicum]; 0.038 s-1 for phosphoenolpyruvate (mutant K653R, pH 8.5, 25°C) [Corynebacterium glutamicum]; 0.055 s-1 for phosphoenolpyruvate (wild-type, pH 8.5, 25°C) [Corynebacterium glutamicum]
kcat/KM: 0.0003 mM-1 s-1 for phosphoenolpyruvate (mutant K653Q, pH 8.5, 25°C) [Corynebacterium glutamicum]; 0.0043 mM-1 s-1 for phosphoenolpyruvate (mutant K653R, pH 8.5, 25°C) [Corynebacterium glutamicum]; 0.03 mM-1 s-1 for phosphoenolpyruvate (wild-type, pH 8.5, 25°C) [Corynebacterium glutamicum]
Specific activity: 0.7 µmol/min/mg (mutant K653Q, pH 8.5, 25°C) [Corynebacterium glutamicum]; 9.4 µmol/min/mg (mutant K653R, pH 8.5, 25°C) [Corynebacterium glutamicum]; 23.7 µmol/min/mg (wild-type, pH 8.5, 25°C) [Corynebacterium glutamicum]
Post-translational modification: acylation (acetylation of PEPC at lysine 653 decreases enzymatic activity, leading to reduced glutamate production. NCgl0616, a sirtuin-type deacetylase, deacetylates K653-acetylated PEPC in vitro) [Corynebacterium glutamicum]
Variants: K112E (mutation at succinylation site, does not affect glutamate production) [Corynebacterium glutamicum]; K112R (mutation at succinylation site, does not affect glutamate production) [Corynebacterium glutamicum]; K653Q (acetylation mimic mutation, abolishes glutamate production. Growth is not affected) [Corynebacterium glutamicum]; K653R (non-acylation mimic mutant, retains glutamate production, the final glutamate concentration does not reach wild-type levels. Growth is not affected) [Corynebacterium glutamicum]
Cloning: expression in Escherichia coli [Corynebacterium glutamicum]
Names used: NCgl1523 [Corynebacterium glutamicum]

Muramatsu, M.; Suzuki, R.; Yamazaki, T.; Miyao, M. Comparison of plant-type phosphoenolpyruvate carboxylases from rice identification of two plant-specific regulatory regions of the allosteric enzyme (2015), Plant Cell Physiol., 56, 468-480 .
Organisms: Oryza sativa Japonica Group
Protein: Os08g0366000 (Q8H4V1)
Substrates and products: phosphoenolpyruvate + HCO3- -> phosphate + oxaloacetate
Activators (+): D-fructose 1,6-bisphosphate; D-glucose 1-phosphate
Inhibitors (-): D-fructose 1,6-bisphosphate; L-aspartate (very low sensitivities to allosteric inhibitors aspartate and glutamate; very low sensitivities to allosteric inhibitors aspartate and glutamate); L-glutamate (very low sensitivities to allosteric inhibitors aspartate and glutamate; very low sensitivities to allosteric inhibitors aspartate and glutamate); L-malate
IC50: 0.03 mM for L-malate (pH 7.3, 30°C); 0.07 mM for L-aspartate (pH 7.3, 30°C); 0.29 mM for L-malate (pH 8.0, 30°C); 0.35 mM for L-malate (pH 7.3, 30°C); 0.39 mM for L-glutamate (pH 7.3, 30°C); 7.78 mM for L-glutamate (pH 7.3, 30°C); 12.6 mM for L-malate (pH 8.0, 30°C); 13.2 mM for L-aspartate (pH 7.3, 30°C)
KM: 0.07 mM for phosphoenolpyruvate (wild-type, S0.5 value, Hill coefficient 1.63, pH 8.0, 30°C); 0.18 mM for phosphoenolpyruvate (N-terminal replacement mutant, S0.5 value, Hill coefficient 1.77, pH 7.3, 30°C); 0.19 mM for phosphoenolpyruvate (wild-type, S0.5 value, Hill coefficient 1.52, pH 7.3, 30°C); 0.21 mM for HCO3- (wild-type, S0.5 value, pH 7.3, 30°C); 0.33 mM for HCO3- (wild-type, S0.5 value, pH 7.3, 30°C); 0.56 mM for phosphoenolpyruvate (wild-type, S0.5 value, Hill coeffcient 2.39, pH 8.0, 30°C); 0.64 mM for phosphoenolpyruvate (wild-type, presence of glucose 6-phosphate, S0.5 value, Hill coeffcient 1.84, pH 7.3, 30°C); 0.74 mM for phosphoenolpyruvate (wild-type, S0.5 value, Hill coeffcient 2.06, pH 7.3, 30°C); 0.76 mM for phosphoenolpyruvate (K119EA mutant, presence of glucose 6-phosphate, S0.5 value, Hill coefficient 2.00, pH 7.3, 30°C); 0.79 mM for phosphoenolpyruvate (mutant S12D, presence of glucose 6-phosphate, S0.5 value, Hill coeffcient 1.64, pH 7.3, 30°C); 0.83 mM for phosphoenolpyruvate (mutant S12D, S0.5 value, Hill coeffcient 1.10, pH 7.3, 30°C)
Localisation: chloroplast; cytosol
Source tissue: leaf (produced at high levels in leaf mesophyll cells)
Variants: replacement of the N-terminal 25 residues of Ppc2a with the 27 N-terminal residues of chloroplastic isoform Ppc4 reduces Vmax value to 75% and markedly affects the sensitivities to aspartate and glutamate. When K119 at the N-terminus of the N-terminal loop is replaced with the glutamate-alanine pair of isoform Ppc4, K119EA mutant, S0.5 for phosphoenolpyruvate of the resulting Ppc2a mutant increases 4fold relative to that of the wild type and reaches the level observed for isoform Ppc4; S12D (mutation of phosphorylatable serine)
Crystal structure: molecular modeling of structure
Names used: OJ1484_G09.129-1; PPC2a; PPC4

Shi, J.; Yi, K.; Liu, Y.; Xie, L.; Zhou, Z.; Chen, Y.; Hu, Z.; Zheng, T.; Liu, R.; Chen, Y.; Chen, J. Phosphoenolpyruvate carboxylase in Arabidopsis leaves plays a crucial role in carbon and nitrogen metabolism (2015), Plant Physiol., 167, 671-681 .
Organisms: Arabidopsis thaliana
Protein: PPC2 (Q5GM68), PPC1 (Q9MAH0)
Function: physiological function (a double mutant lacking both isoforms Ppc1/Ppc2 exhibits a severe growth-arrest phenotype. The Ppc1/Ppc2 mutant accumulates more starch and sucrose than wild-type plants when seedlings are grown under normal conditions. Decreased PEPC activity in the mutant greatly reduces the synthesis of malate and citrate and severely suppresses ammonium assimilation. Nitrate levels in the double mutant are significantly lower than those in wild-type plants due to the suppression of ammonium assimilation. Starch and sucrose accumulation can be prevented and nitrate levels can be maintained by supplying the Ppc1/Ppc2 mutant with exogenous malate and glutamate)
Names used: AT1G53310; PPC2

Feria, A.B.; Bosch, N.; Sanchez, A.; Nieto-Ingelmo, A.I.; de la Osa, C.; Echevarria, C.; Garcia-Maurino, S.; Monreal, J.A. Phosphoenolpyruvate carboxylase (PEPC) and PEPC-kinase (PEPC-k) isoenzymes in Arabidopsis thaliana role in control and abiotic stress conditions (2016), Planta, 244, 901-913 .
Organisms: Arabidopsis thaliana
Protein: PPC3 (Q84VW9)
Function: physiological function (an isoform PPC3 mutant has a growth-arrest phenotype and is affected in phosphate and salt-stress responses)
Source tissue: root (transcripts accumulate to higher levels in roots compared to shoots, PPC3 is the main PEPC isoform expressed in Arabidopsis thaliana roots); shoot (transcripts accumulate to higher levels in roots compared to shoots)
Names used: PPC3

Aloor, B.P.; Avasthi, U.K.; Raghavendra, A.S. Stimulation by abscisic acid of the activity of phosphoenolpyruvate carboxylase in leaf disks of Amaranthus hypochondriacus L., C (2017), Protoplasma, 254, 1973-1981 .
Organisms: Amaranthus hypochondriacus
Protein: Q43299
Activators (+): D-Glucose-6-phosphate (activation of PEPC is enhanced after abscisic acid treatment); methylamine (increases the PEPC activity and enhances the effect of abscisic acid)
Inhibitors (-): Butanoate (decreases PEPC activity and restricts the stimulation by abscisic acid); L-malate (sensitivity to L-malate is decreased after abscisic acid treatment)
Expression: up-regulated (PEPC activity is enhanced upon 1-h incubation with 20 microM abscisic acid by about 30% in dark and more than 2fold in light)
Source tissue: leaf

Takeya, M.; Hirai, M.; Osanai, T. Allosteric inhibition of phosphoenolpyruvate carboxylases is determined by a single amino acid residue in cyanobacteria (2017), Sci. Rep., 7, 41080 .
Organisms: Nostoc sp. PCC 7120 = FACHB-418, Synechocystis sp. PCC 6803
Protein: ppc (P28594) [Nostoc sp. PCC 7120 = FACHB-418]; ppc (P74299) [Synechocystis sp. PCC 6803]
Substrates and products: phosphoenolpyruvate + HCO3- -> phosphate + oxaloacetate [Synechocystis sp. PCC 6803, Nostoc sp. PCC 7120 = FACHB-418]
Activators (+): acetyl-CoA (1 mM, 111% of initial activity) [Synechocystis sp. PCC 6803]; succinate (1 mM, 124% of initial activity) [Synechocystis sp. PCC 6803]
Inhibitors (-): citrate (1 mM, 86% residual activity) [Synechocystis sp. PCC 6803]; fumarate (1 mM, 75% residual activity) [Synechocystis sp. PCC 6803]; L-aspartate (1 mM, 85% residual activity for wild-type, 60% for mutant K954E, respectively) [Synechocystis sp. PCC 6803]; L-malate (1 mM, 30% residual activity, 80% for mutant K946E, respectively) [Nostoc sp. PCC 7120 = FACHB-418]; L-malate (1 mM, 77% residual activity, 60% for mutant K954E, respectively) [Synechocystis sp. PCC 6803]
KM: 0.1 mM for phosphoenolpyruvate (wild-type, pH 8.0, 35°C) [Nostoc sp. PCC 7120 = FACHB-418]; 0.24 mM for HCO3- (wild-type, pH 8.0, 35°C) [Nostoc sp. PCC 7120 = FACHB-418]; 0.25 mM for HCO3- (mutant K946E, pH 8.0, 35°C) [Nostoc sp. PCC 7120 = FACHB-418]; 0.34 mM for phosphoenolpyruvate (wild-type, pH 7.3, 30°C) [Synechocystis sp. PCC 6803]; 0.76 mM for HCO3- (mutant K954E, pH 7.3, 30°C) [Synechocystis sp. PCC 6803]; 0.8 mM for HCO3- (wild-type, pH 7.3, 30°C) [Synechocystis sp. PCC 6803]; 0.8 mM for phosphoenolpyruvate (mutant K946E, pH 8.0, 35°C) [Nostoc sp. PCC 7120 = FACHB-418]; 0.82 mM for phosphoenolpyruvate (mutant K954E, pH 7.3, 30°C) [Synechocystis sp. PCC 6803]
Variants: E946K (mutation renders the enzyme sensitive to inhibition by malate, aspartate, and fumarate) [Nostoc sp. PCC 7120 = FACHB-418]; E954K (mutation renders the enzyme sensitive to inhibition by malate, aspartate, and fumarate) [Synechocystis sp. PCC 6803]; S967V (loss of activity) [Synechocystis sp. PCC 6803]
pH optimum: 7.3 [Synechocystis sp. PCC 6803]; 8 [Nostoc sp. PCC 7120 = FACHB-418]
Temperature optimum: 30 °C [Synechocystis sp. PCC 6803]; 35 °C [Nostoc sp. PCC 7120 = FACHB-418]